2-hydroxy-6-oxo-6-phenyl-2,4-hexadienoate (cpd24613) in ModelSEED biochemistry

formula C12H9O4, charge -1, mass 218.0; SMILES O=C([O-])/C(O)=C/C=C/C(=O)c1ccccc1; InChIKey RDRDHXDYMGUCKE-KXBBGWRGSA-M

Synonyms: 2-hydroxy-6-oxo-6-phenylhexa-2,4-dienoate

MetaCyc CPD-613; ChEBI 58284, 64675

Formed in:
- O2 + 3-Phenylcatechol => H+ + 2-hydroxy-6-oxo-6-phenyl-2,4-hexadienoate (rxn19238, EC 1.13.11.39)
Consumed in:
- NADPH + H+ + 2-hydroxy-6-oxo-6-phenyl-2,4-hexadienoate => NADP + 2,6-Dioxo-6-phenylhexanoate (rxn17221, EC 1.3.1.40)
- 2-hydroxy-6-oxo-6-phenyl-2,4-hexadienoate <=> 2,6-Dioxo-6-phenylhexa-3-enoate (rxn23578)
- H2O + 2-hydroxy-6-oxo-6-phenyl-2,4-hexadienoate => H+ + Benzoate + Oxopent-4-enoate (rxn49122)